RIMS2 (regulating synaptic membrane exocytosis 2)
Homo sapiens, CollecTRI2

Regulator class: other regulator or complex
Content: signed links from curated resources and from text mining of abstracts (ExTRI2); counts in brackets are statements of an increase or a decrease

Activated targets (1):
- UNC13A (unc-13 homolog A): GOA
